Importin-11 (gene IPO11, UniProt Q9UI26, HMDBP08463, locus 5q12.1); also called Imp11, Ran-binding protein 11, RanBP11

Organism: Homo sapiens
Location: Nucleus; Cytoplasm
General function: Involved in binding
Specific function: Functions in nuclear protein import as nuclear transport receptor. Serves as receptor for nuclear localization signals (NLS) in cargo substrates. Is thought to mediate docking of the importin/substrate complex to the nuclear pore complex (NPC) through binding to nucleoporin and the complex is subsequently translocated through the pore by an energy requiring, Ran- dependent mechanism. At the nucleoplasmic side of the NPC, Ran binds to the importin, the importin/substrate complex dissociates and importin is re-exported from the nucleus to the cytoplasm where GTP hydrolysis releases Ran. The directionality of nuclear import is thought to be conferred by an asymmetric distribution of the GTP- and GDP-bound forms of Ran between the cytoplasm and nucleus. Mediates the nuclear import of UBE2E3, and of RPL12
Domains: IBN_N (PF03810)

Associated metabolites
Guanosine triphosphate

Gene Ontology
Function: binding; transporter activity; substrate-specific transporter activity; protein transporter activity
Process: establishment of localization; transport; protein transport; intracellular protein transport

References
PMID 14702039, PMID 15489334, PMID 19413330, PMID 17974005, PMID 15372022, PMID 11032817